Methionine Metabolism in Homo sapiens
Subsystem of Capuani2015 - Human Core Catabolic Network (BioModels MODEL1506170000), a genome-scale metabolic model of Homo sapiens. It holds 1 reaction.

1. series of lumped reactions to make cysteine from serine and metathione
   L-Methionine + L-Serine + CoA + 4 ATP + NAD+ + 4 H2O → L-Cysteine + Succinyl-CoA + 4 ADP + 4 Phosphate + 4 H+ + NADH + Ammonium + Methyl_group  (model)